MNXR106877: 4-hydroxybenzoate carboxy-lyase (phenol-forming)

Reaction: CO2 + phenol = 4-hydroxybenzoate + H(+)
Mass and charge balanced.
EC numbers: 4.1.1.61 (4-hydroxybenzoate decarboxylase)

The same reaction in each source database:
- KEGG R01238 (4-hydroxybenzoate carboxy-lyase (phenol-forming)): 4-Hydroxybenzoate <=> Phenol + CO2
- MetaCyc 4-HYDROXYBENZOATE-DECARBOXYLASE-RXN: 4-hydroxybenzoate + H+ => phenol + CO2
- Rhea 10876: 4-hydroxybenzoate + H(+) = phenol + CO2
- SABIO-RK 1461: 4-Hydroxybenzoate = CO2 + Phenol
- ModelSEED rxn00921 (4-hydroxybenzoate carboxy-lyase (phenol-forming); 4-Hydroxybenzoate carboxy-lyase; 4-hydroxybenzoate carboxy-lyase; 4-hydroxybenzoate decarboxylase; R01238; p-hydroxybenzoate decarboxylase): H+ + 4-Hydroxybenzoate = CO2 + Phenol
- VMH 4HBZCL: h + 4-hydroxybenzoate => Carbon dioxide + Phenol
